MNXR205107: reaction in the MetaNetX namespace

Reaction: (9Z,12Z,15Z)-octadecatrienoyl-CoA (MNXM1104785) + sn-glycerol 3-phosphate (MNXM66) = 1-(9Z,12Z,15Z-Octadecatrienoyl)-Glycero-3-Phosphate (MNXM1560514) + CoA (MNXM727276)
Mass and charge balanced.
Compounds:
- (9Z,12Z,15Z)-octadecatrienoyl-CoA (MNXM1104785; chebi:74034), C39H60N7O17P3S, charge -4, SMILES CC/C=C\C/C=C\C/C=C\CCCCCCCC(=O)SCCNC(=O)CCNC(=O)[C@H](O)C(C)(C)COP(=O)([O-])OP(=O)([O-])OC[C@H]1O[C@@H](N2C=NC3=C2N=CN=C3N)[C@H](O)[C@@H]1OP(=O)([O-])[O-]
- sn-glycerol 3-phosphate (MNXM66; chebi:57597), C3H7O6P, charge -2, SMILES O=P([O-])([O-])OC[C@H](O)CO
- 1-(9Z,12Z,15Z-Octadecatrienoyl)-Glycero-3-Phosphate (MNXM1560514; vmhM:M00492), C21H35O7P, charge -2, SMILES CCC=CCC=CCC=CCCCCCCCC(=O)OCC(O)COP(=O)([O-])[O-]
- CoA (MNXM727276; chebi:57287), C21H32N7O16P3S, charge -4, SMILES CC(C)(COP(=O)([O-])OP(=O)([O-])OC[C@H]1O[C@@H](N2C=NC3=C2N=CN=C3N)[C@H](O)[C@@H]1OP(=O)([O-])[O-])[C@@H](O)C(=O)NCCC(=O)NCCS

The same reaction in each source database:
- VMH HMR_0522: alpha-Linolenoyl-CoA + Glycerol 3-phosphate => Coenzyme A + 1-(9Z,12Z,15Z-Octadecatrienoyl)-Glycero-3-Phosphate
